Experimental framework
Curcumol inhibits the viability and invasion of colorectal cancer cells via miR-30a-5p and Hippo signaling pathway. Dan Yu, et al. Oncol Lett. 2021 Apr;21(4):299. PMC7905558, F7

Experimental framework. Curcumol treatment increased miR-30a-5p expression, promoted the expression of E-cadherin, activated the Hippo signaling pathway, and inhibited β-catenin and MMP2 expression. miR, microRNA; YAP1, Yes-associated protein; MST-1, mammalian STE20-like protein kinase; LATS1, large tumor suppressor kinase 1; p, phosphorylated.

Candidate Homo sapiens genes, from OCR of the figure and alias matching: MST1, LATS1, LATS2, CDH1, CTNNB1, MMP2
